a 1-acylglycerol + H2O = glycerol + a fatty acid + H(+)
Rhea reaction RHEA:34019

Left side:
- a 1-acylglycerol [1-monoglyceride]: CHEBI:35759; formula C4H7O4R, charge 0; SMILES *C(=O)OCC(O)CO
- H2O [water]: CHEBI:15377; formula H2O, charge 0; SMILES O
Right side:
- glycerol: CHEBI:17754; formula C3H8O3, charge 0; SMILES OCC(O)CO
- a fatty acid [fatty acid anion]: CHEBI:28868; formula CO2R, charge -1; SMILES *C(=O)[O-]
- H(+) [hydron]: CHEBI:15378; formula H, charge 1; SMILES [H+]
Reaction SMILES (left to right): *C(=O)OCC(O)CO.[H]O[H]>>OCC(O)CO.*C(=O)[O-].[H+]
Status: approved, chemically balanced.
Gene Ontology function: GO:0047372 monoacylglycerol lipase activity
Cross-references: MetaCyc 3.1.1.23-RXN; KEGG R01351
Specific form of: a monoacylglycerol + H2O = glycerol + a fatty acid + H(+) (RHEA:15245)
General form of 20 reaction(s):
- a 1-acyl-sn-glycerol + H2O = glycerol + a fatty acid + H(+) (RHEA:32875)
- 1-octadecanoylglycerol + H2O = octadecanoate + glycerol + H(+) (RHEA:38363)
- 1-(9Z-octadecenoyl)-glycerol + H2O = glycerol + (9Z)-octadecenoate + H(+) (RHEA:38487)
- 1-hexadecanoylglycerol + H2O = glycerol + hexadecanoate + H(+) (RHEA:39959)
- 1-tetradecanoylglycerol + H2O = tetradecanoate + glycerol + H(+) (RHEA:44312)
- 1-dodecanoylglycerol + H2O = dodecanoate + glycerol + H(+) (RHEA:44316)
- 1-decanoylglycerol + H2O = decanoate + glycerol + H(+) (RHEA:44320)
- 1-octanoylglycerol + H2O = octanoate + glycerol + H(+) (RHEA:44328)
- 1-(5Z,8Z,11Z,14Z-eicosatetraenoyl)-glycerol + H2O = glycerol + (5Z,8Z,11Z,14Z)-eicosatetraenoate + H(+) (RHEA:44728)
- 1-eicosanoylglycerol + H2O = eicosanoate + glycerol + H(+) (RHEA:47072)
- 1-(9Z,12Z-octadecadienoyl)-glycerol + H2O = (9Z,12Z)-octadecadienoate + glycerol + H(+) (RHEA:48428)
- 1-(9Z,12Z,15Z-octadecatrienoyl)-glycerol + H2O = (9Z,12Z,15Z)-octadecatrienoate + glycerol + H(+) (RHEA:58040)
- 1-(11Z-eicosenoyl)-glycerol + H2O = (11Z)-eicosenoate + glycerol + H(+) (RHEA:58076)
- 1-docosanoylglycerol + H2O = docosanoate + glycerol + H(+) (RHEA:58080)
- 1-(13Z-docosenoyl)-glycerol + H2O = (13Z)-docosenoate + glycerol + H(+) (RHEA:58084)
- 1-(7Z,10Z,13Z,16Z-docosatetraenoyl)-glycerol + H2O = (7Z,10Z,13Z,16Z)-docosatetraenoate + glycerol + H(+) (RHEA:58088)
- 1-(4Z,7Z,10Z,13Z,16Z,19Z-docosahexaenoyl)-glycerol + H2O = (4Z,7Z,10Z,13Z,16Z,19Z)-docosahexaenoate + glycerol + H(+) (RHEA:58092)
- 1-tetracosanoylglycerol + H2O = tetracosanoate + glycerol + H(+) (RHEA:58096)
- 1-(15Z-tetracosenoyl)-glycerol + H2O = (15Z)-tetracosenoate + glycerol + H(+) (RHEA:58100)
- a 3-acyl-sn-glycerol + H2O = glycerol + a fatty acid + H(+) (RHEA:78151)

Enzymes curated in Swiss-Prot (15 proteins, 6 organisms):
- Homo sapiens (Human): DDHD2, Triacylglycerol hydrolase DDHD2 (O94830; physiological direction left-to-right; by similarity); MGLL, Monoglyceride lipase (Q99685; physiological direction left-to-right; experimental; PMID:20079333, PMID:22969151, PMID:24368842); ABHD6, Monoacylglycerol lipase ABHD6 (Q9BV23; physiological direction left-to-right; experimental; PMID:22969151); ABHD16B, ABHD16B (Q9H3Z7; physiological direction left-to-right; experimental; PMID:36841071)
- Mus musculus (Mouse): Mgll, Monoglyceride lipase (O35678; physiological direction left-to-right; experimental; PMID:20554061, PMID:21454566); Ddhd2, Triacylglycerol hydrolase DDHD2 (Q80Y98; physiological direction left-to-right; experimental; PMID:37832604); Abhd16b, ABHD16B (Q80YU0; physiological direction left-to-right; by similarity); Abhd6, Monoacylglycerol lipase ABHD6 (Q8R2Y0; physiological direction left-to-right; experimental; PMID:26491015)
- Mycobacterium tuberculosis (strain ATCC 25618 / H37Rv): Rv0183, Monoacylglycerol lipase (O07427; experimental; PMID:17784850)
- Bos taurus (Bovine): ABHD6, Monoacylglycerol lipase ABHD6 (Q1LZ86; physiological direction left-to-right; by similarity)
- Rattus norvegicus (Rat): Abhd6, Monoacylglycerol lipase ABHD6 (Q5XI64; physiological direction left-to-right; by similarity); Abhd16b, ABHD16B (Q5XIL6; physiological direction left-to-right; by similarity); Mgll, Monoglyceride lipase (Q8R431; physiological direction left-to-right; by similarity)
- Xenopus laevis (African clawed frog): abhd6-a, Monoacylglycerol lipase abhd6-A (Q6GLL2; physiological direction left-to-right; by similarity); abhd6-b, Monoacylglycerol lipase abhd6-B (Q7SY73; physiological direction left-to-right; by similarity)

Literature: PMID:11927584, PMID:20554061
